Organism: Clostridium acetobutylicum (strain ATCC 824 / DSM 792 / JCM 1419 / IAM 19013 / LMG 5710 / NBRC 13948 / NRRL B-527 / VKM B-1787 / 2291 / W)

Sub-pathway: O-acetyl-L-homoserine from L-homoserine
Step 1 of 1: Homoserine O-acetyltransferase, gene metAA (CA_C1825), UniProt Q97I29, EC 2.3.1.31
  L-homoserine + acetyl-CoA = O-acetyl-L-homoserine + CoA [RHEA:13701]
  Location: Cytoplasm
  Evidence for the pathway: by sequence model

Pathway: L-methionine biosynthesis via de novo pathway (amino-acid biosynthesis) in Clostridium acetobutylicum (strain ATCC 824 / DSM 792 / JCM 1419 / IAM 19013 / LMG 5710 / NBRC 13948 / NRRL B-527 / VKM B-1787 / 2291 / W).
